# naringenin degradation protein FdeI
KEGG ortholog K26185
Symbol: fdeI

Reactions catalysed:
  5-Hydroxy-5-(4-hydroxyphenyl)-3-oxopentanoate <=> 4-Hydroxy-4-(4-hydroxyphenyl)-butan-2-one + CO2 (R13078)
  4-Hydroxy-4-(4-hydroxyphenyl)-butan-2-one <=> 4-Hydroxycinnamoylmethane + H2O (R13079)

Pathways:
  Degradation of flavonoids (map00946)

Cross-references:
  COG: COG0179

References:
  Marin AM et al. Naringenin degradation by the endophytic diazotroph Herbaspirillum seropedicae SmR1. Microbiology (Reading) 159:167-175 (2013) doi:10.1099/mic.0.061135-0
  Maria Marin A et al. Genetic and functional characterization of a novel meta-pathway for degradation of naringenin in Herbaspirillum seropedicae SmR1. Environ Microbiol 18:4653-4661 (2016) doi:10.1111/1462-2920.13313
